Regulon: narL regulon
Species: Escherichia coli K-12 MG1655
Database: CoryneRegNet 7
Regulator gene: b1221, DNA-binding transcriptional dual regulator NarL

Activated targets (34):
Operon starting at b3365
  - cysG (b3368), siroheme synthase: experimental (RegulonDB)
  - nirB (b3365), nitrite reductase (NADH) large subunit: site CAATATACCCATTAAG and CATTAAGGAGTATATA, experimental (RegulonDB)
  - nirD (b3366), nitrite reductase (NADH) small subunit: experimental (RegulonDB)
  - nirC (b3367), nitrite transporter NirC: experimental (RegulonDB)
Operon starting at b1474
  - fdnI (b1476), formate dehydrogenase N subunit gamma: experimental (RegulonDB)
  - fdnH (b1475), formate dehydrogenase N subunit beta: experimental (RegulonDB)
  - fdnG (b1474), formate dehydrogenase N subunit alpha: site TTTTCTACCGCTATTG and GCTATTGAGGTAGGTC and GAAGGCGGATTATTTT and CAGGCAGTGGTGCGTT, experimental (RegulonDB)
Operon starting at b1338
  - ogt (b1335), methylated-DNA--: site ACCAAAAAGATAAGTG and AAGACTAACGAATAGT and GAATAGTAAGTACCCA and AGCCATACCACCAAAA, experimental (RegulonDB)
Operon starting at b1224
  - narI (b1227), nitrate reductase A subunit gamma: experimental (RegulonDB)
  - narH (b1225), nitrate reductase A subunit beta: experimental (RegulonDB)
  - narJ (b1226), nitrate reductase 1 molybdenum cofactor assembly chaperone: experimental (RegulonDB)
  - narG (b1224), nitrate reductase A subunit alpha: site CTTAATACCCATCTGC and GCTGTTAATTATCCTA and CCTAAAGGGGTATCTT and GAATTTACTTTATTTT and TATGTTACCCATGGGG and GGGAATACTCCTTAAT and TATCTTAGGAATTTAC and TTTCATCCCCATCACT, experimental (RegulonDB)
Operon starting at b0887
  - cydC (b0886), heme ABC transporter subunit CydC: experimental (RegulonDB)
  - cydD (b0887), heme ABC transporter subunit CydD: site ACCATCGAGGTAGCGT and CCGGCCGAAGTAATGG, experimental (RegulonDB)
Operon starting at b0827
  - moeA (b0827), molybdopterin molybdotransferase: site ATTGAATGAGTAATTC and ATACTATGGGCAAAGC, experimental (RegulonDB)
  - moeB (b0826), molybdopterin-synthase adenylyltransferase: experimental (RegulonDB)
Operon starting at b2288
  - nuoL (b2278), NADH:quinone oxidoreductase subunit L: experimental (RegulonDB)
  - nuoJ (b2280), NADH:quinone oxidoreductase subunit J: experimental (RegulonDB)
  - nuoI (b2281), NADH:quinone oxidoreductase subunit I: experimental (RegulonDB)
  - nuoB (b2287), NADH:quinone oxidoreductase subunit B: experimental (RegulonDB)
  - nuoF (b2284), NADH:quinone oxidoreductase subunit F: experimental (RegulonDB)
  - nuoM (b2277), NADH:quinone oxidoreductase subunit M: experimental (RegulonDB)
  - nuoH (b2282), NADH:quinone oxidoreductase subunit H: experimental (RegulonDB)
  - nuoG (b2283), NADH:quinone oxidoreductase subunit G: experimental (RegulonDB)
  - nuoN (b2276), NADH:quinone oxidoreductase subunit N: experimental (RegulonDB)
  - nuoE (b2285), NADH:quinone oxidoreductase subunit E: experimental (RegulonDB)
  - nuoC (b2286), NADH:quinone oxidoreductase subunit CD: experimental (RegulonDB)
  - nuoA (b2288), NADH:quinone oxidoreductase subunit A: site ACACCATTAGCATTTA, experimental (RegulonDB)
  - nuoK (b2279), NADH:quinone oxidoreductase subunit K: experimental (RegulonDB)
- ydeP (b1501), putative oxidoreductase YdeP: experimental (RegulonDB)
Operon starting at b1797
  - yoaG (b1796), DUF1869 domain-containing protein YoaG: experimental (RegulonDB)
  - yeaR (b1797), DUF1971 domain-containing protein YeaR: site TTAAATACCATTTATT and ATTTATTGGTTACTTT, experimental (RegulonDB)
- narK (b1223), nitrate:nitrite antiporter NarK: site AGAGTTACTCCTTATT and AAGTATACCCATACCC and GCCGTGTGGTTAGTCG and TTTACATCGGTAAGGG and TCGGTAAGGGTAGGGA and GAAGTCACTGTACTCA and CACTGTACTCACTATG and TCACTATGGGTAATGA and TAATGATAAATATCAA and CAATGATAGATAAAGT, experimental (RegulonDB)
- ytfE (b4209): site AGCTATAACCCTTACG and CCTTACGTAGCAGAGG, experimental (RegulonDB)

Repressed targets (80):
Operon starting at b0972
  - hyaC (b0974), hydrogenase 1 cytochrome b subunit: experimental (RegulonDB)
  - hyaE (b0976), putative HyaA chaperone: experimental (RegulonDB)
  - hyaB (b0973), hydrogenase 1 large subunit: experimental (RegulonDB)
  - hyaA (b0972), hydrogenase 1 small subunit: site TTCACTACGCTTTATT and AACAATACTTTCTGGC, experimental (RegulonDB)
  - hyaD (b0975), putative hydrogenase 1 maturation protease HyaD: experimental (RegulonDB)
  - hyaF (b0977), protein HyaF: experimental (RegulonDB)
Operon starting at b0996
  - torD (b0998), trimethylamine-N-oxide reductase-specific chaperone: experimental (RegulonDB)
  - torA (b0997), trimethylamine N-oxide reductase 1: experimental (RegulonDB)
  - torC (b0996), cytochrome c menaquinol dehydrogenase TorC: experimental (RegulonDB)
Operon starting at b1587
  - dmsD (b1591), redox enzyme maturation protein DmsD: experimental (RegulonDB)
  - ynfH (b1590), putative menaquinol dehydrogenase: experimental (RegulonDB)
  - ynfF (b1588), putative selenate reductase YnfF: experimental (RegulonDB)
  - ynfE (b1587), putative selenate reductase YnfE: site ATTCTTAACCCAAAAT and CCAAAATGGGTAGACT, experimental (RegulonDB)
  - ynfG (b1589), putative oxidoreductase YnfG: experimental (RegulonDB)
Operon starting at b0894
  - dmsC (b0896), dimethyl sulfoxide reductase subunit C: experimental (RegulonDB)
  - dmsB (b0895), dimethyl sulfoxide reductase subunit B: experimental (RegulonDB)
  - dmsA (b0894), dimethyl sulfoxide reductase subunit A: site AAATCTACCTATCTCT and ATAATTACTCCTCACT and CGTAATACTACTTTCG, experimental (RegulonDB)
- fdhF (b4079), formate dehydrogenase H: experimental (RegulonDB)
Operon starting at b3476
  - nikE (b3480), Ni(2(+)) ABC transporter ATP binding subunit NikE: experimental (RegulonDB)
  - nikC (b3478), Ni(2(+)) ABC transporter membrane subunit NikC: experimental (RegulonDB)
  - nikD (b3479), Ni(2(+)) ABC transporter ATP binding subunit NikD: experimental (RegulonDB)
  - nikR (b3481), DNA-binding transcriptional repressor NikR: experimental (RegulonDB)
  - nikB (b3477), Ni(2(+)) ABC transporter membrane subunit NikB: experimental (RegulonDB)
  - nikA (b3476), Ni(2(+)) ABC transporter periplasmic binding protein: experimental (RegulonDB)
Operon starting at b1674
  - ydhX (b1671), putative 4Fe-4S ferredoxin-like protein YdhX: experimental (RegulonDB)
  - ydhT (b1669), uncharacterized protein YdhT: experimental (RegulonDB)
  - ydhU (b1670), putative cytochrome YdhU: experimental (RegulonDB)
  - ydhW (b1672), uncharacterized protein YdhW: experimental (RegulonDB)
  - ydhV (b1673), putative oxidoreductase YdhV: experimental (RegulonDB)
  - ydhY (b1674), putative 4Fe-4S ferredoxin-like protein YdhY: site ATAATGTGATTATTCT and TAAACTAATCCTTTAT and CCTTTATGGTTAGGAG and CATTGATCGTTATCAA, experimental (RegulonDB)
Operon starting at b0618
  - citC (b0618), citrate lyase synthetase: site AGGAGTA, experimental (RegulonDB)
  - citX (b0614), apo-citrate lyase phosphoribosyl-dephospho-CoA transferase: experimental (RegulonDB)
  - citE (b0616), citrate lyase beta subunit: experimental (RegulonDB)
  - citD (b0617), citrate lyase acyl carrier protein: experimental (RegulonDB)
  - citG (b0613), triphosphoribosyl-dephospho-CoA synthase: experimental (RegulonDB)
  - citF (b0615), citrate lyase alpha subunit: experimental (RegulonDB)
- ompW (b1256), outer membrane protein W: site TACTCCAATGTAGGTA, experimental (RegulonDB)
Operon starting at b0619
  - dpiB (b0619), sensor histidine kinase DpiB: site TACATCC and TACTCCT, experimental (RegulonDB)
  - dpiA (b0620), DNA-binding transcriptional dual regulator DpiA: experimental (RegulonDB)
Operon starting at b0904
  - pflB (b0903), pyruvate formate-lyase: experimental (RegulonDB)
  - focA (b0904), formate channel FocA: site ACAAAGCATTATAGAT and AGAAATTGATATAGAT and AATACGGAGTAAATAT and ACAAATGAGTTGAATT and ATCGTATTTATTAAAT and ATTTTATTAATGCAAA and CAGACTAATCATTAAG and ACAATATCGATCGTAT and AAATTACCGATATTTA and CCTTATAATTACAATT and GACTAATCATTAAGCC, experimental (RegulonDB)
Operon starting at b4123
  - fumB (b4122), fumarase B: experimental (RegulonDB)
  - dcuB (b4123), anaerobic C4-dicarboxylate transporter DcuB: site GTATTATGATAAGTTG and AGTAAATAACATGTGT and ATAACATGTGTGAACC and TCGCGATAATCCTATT and TTCTGTTTTGTATGAA and GCAAATACCTCACAGT, experimental (RegulonDB)
Operon starting at b4125
  - dcuR (b4124), DNA-binding transcriptional activator DcuR: experimental (RegulonDB)
  - dcuS (b4125), sensor histidine kinase DcuS: site GCGGGTAATTCAAAGG and TCAAAGGGAGTAAGAA, experimental (RegulonDB)
Operon starting at b4154
  - frdA (b4154), fumarate reductase flavoprotein subunit: site AACGCTATTCCACTGC and TCCACTGCTCCTTTAT and CCTTTATAGGTACAAC and GGTACAACAGTATAGT and GTCTGATGGATAAGTC, experimental (RegulonDB)
  - frdD (b4151), fumarate reductase membrane protein FrdD: experimental (RegulonDB)
  - frdC (b4152), fumarate reductase membrane protein FrdC: experimental (RegulonDB)
  - frdB (b4153), fumarate reductase: experimental (RegulonDB)
Operon starting at b4139
  - aspA (b4139), aspartate ammonia-lyase: site GTTTTTACCCCTTAAT and CCTTAATTATTAATTT and GGGATTACTACCAAAA, experimental (RegulonDB)
  - dcuA (b4138), C4-dicarboxylate transporter DcuA: experimental (RegulonDB)
Operon starting at b2997
  - hybF (b2991), hydrogenase maturation protein HybF: experimental (RegulonDB)
  - hybO (b2997), hydrogenase 2 small subunit: site CCATTTACCACACATT and AGCATTAGTGTAATTA and AGATAATACGTATGTT, experimental (RegulonDB)
  - hybD (b2993), hydrogenase 2 maturation protease: experimental (RegulonDB)
  - hybC (b2994), hydrogenase 2 large subunit: experimental (RegulonDB)
  - hybG (b2990), hydrogenase maturation factor HybG: experimental (RegulonDB)
  - hybA (b2996), hydrogenase 2: experimental (RegulonDB)
  - hybB (b2995), hydrogenase 2 membrane subunit: experimental (RegulonDB)
  - hybE (b2992), hydrogenase 2-specific chaperone: experimental (RegulonDB)
Operon starting at b2208
  - ccmE (b2197), periplasmic heme chaperone: experimental (RegulonDB)
  - ccmG (b2195), thiol:disulfide oxidoreductase CcmG: experimental (RegulonDB)
  - ccmA (b2201), cytochrome c maturation protein A: experimental (RegulonDB)
  - napC (b2202), periplasmic nitrate reductase cytochrome c protein: experimental (RegulonDB)
  - ccmD (b2198), cytochrome c maturation protein D: experimental (RegulonDB)
  - ccmH (b2194), holocytochrome c synthase CcmH component: experimental (RegulonDB)
  - napD (b2207), NapA signal peptide-binding chaperone NapD: experimental (RegulonDB)
  - napB (b2203), periplasmic nitrate reductase cytochrome c550 protein: experimental (RegulonDB)
  - napG (b2205), ferredoxin-type protein NapG: experimental (RegulonDB)
  - ccmC (b2199), cytochrome c maturation protein C: experimental (RegulonDB)
  - napH (b2204), ferredoxin-type protein NapH: experimental (RegulonDB)
  - napF (b2208), ferredoxin-type protein: site ATGCATACCCCGATCG and CCGATCGGGGTAAAAC, experimental (RegulonDB)
  - napA (b2206), periplasmic nitrate reductase subunit NapA: experimental (RegulonDB)
  - ccmF (b2196), holocytochrome c synthase CcmF component: experimental (RegulonDB)
  - ccmB (b2200), cytochrome c maturation protein B: experimental (RegulonDB)
Operon starting at b2710
  - norV (b2710), anaerobic nitric oxide reductase flavorubredoxin: site TTGACTACTCATTAAT and CATTAATGGGCATAAT, experimental (RegulonDB)
  - norW (b2711), NADH:flavorubredoxin reductase: experimental (RegulonDB)
Operon starting at b4039
  - ubiC (b4039), chorismate lyase: experimental (RegulonDB)
  - ubiA (b4040), 4-hydroxybenzoate octaprenyltransferase: experimental (RegulonDB)
- adhE (b1241), fused acetaldehyde-CoA dehydrogenase and Fe-dependent alcohol dehydrogenasealdehyde/alcohol dehydrogenase AdhE: site AAGATTACTCACTTCT and CACTTCTGGGTACTGA, experimental (RegulonDB)
- caiF (b0034), DNA-binding transcriptional activator CaiF: experimental (RegulonDB)

Targets with both effects (7):
Operon starting at b4070
  - nrfC (b4072), putative menaquinol-cytochrome c reductase 4Fe-4S subunit: experimental (RegulonDB)
  - nrfA (b4070), cytochrome c552 nitrite reductase: site CTGACTAACTCTAAAG and TCTAAAGTGGTATTTT, experimental (RegulonDB); site GCACTTACAATTGATT, experimental (RegulonDB); site CACAGTGTGGTTATTT, experimental (RegulonDB)
  - nrfF (b4075), putative formate-dependent nitrite reductase complex subunit NrfF: experimental (RegulonDB)
  - nrfE (b4074), putative cytochrome c-type biogenesis protein NrfE: experimental (RegulonDB)
  - nrfG (b4076), putative formate-dependent nitrite reductase complex subunit NrfG: experimental (RegulonDB)
  - nrfD (b4073), putative menaquinol-cytochrome c reductase subunit NrfD: experimental (RegulonDB)
  - nrfB (b4071), periplasmic nitrite reductase penta-heme c-type cytochrome: experimental (RegulonDB)
